Candidate Homo sapiens genes, from OCR of the figure and alias matching: TLR4, MYD88, STAT3, TRAF6, NLK, MTOR, CTNNB1

Caption: The JAK/STAT3 signaling pathway transmits information from cytokine/chemical signals outside the cell, through the cell membrane, and into the gene promoters on the DNA in the cell nucleus, which causes DNA transcription and activity in the cell. After JAK is activated by autophosphorylation, STAT3 protein then binds to the phosphorylated receptor. STAT3 is phosphorylated and translocated into the cell nucleus, where it binds to DNA and promotes transcription of genes responsive to STAT. TGF-β controls proliferation, cellular differentiation, and it acts as an antiproliferative factor in normal epithelial cells, and at early stages of oncogenesis. In the SMAD pathway, the TGF-β dimers bind to a type-2 receptor which recruits and phosphorylates a type-1 receptor. The type-1 receptor then recruits and phosphorylates a SMAD. This SMAD then binds to the common SMAD and forms a heterodimeric complex. This complex then enters the cell nucleus where it acts as a transcription factor for the various genes, including those to activate the MAP Kinase pathway, which triggers apoptosis. The TAK1-NLK-STAT3 pathway cascade participates in TGF-β-mediated mesoderm induction. Finally, MyD88 is a universal adaptor protein that is used by most of TLRs to activate the transcription factor NF-κB. These signals are closely associated with colitis-associated cancer formation. The abbreviations used in this figure are: Erk, extracellular signal-regulated kinases (=MAPK); HAD, histone deacetylase; IKK, IκB inhibitor; IRAK, IL-1 receptor associated kinase; JAK, Janus kinase; NLK, nemo-like kinase; MAPK, microtubule-associated protein kinase; MEK, mitogen activated protein kinase; mTOR, mammalian target of rapamycin; MyD88, myeloid differentiation primary response gene 88; PI3K, phosphoinositide 3-kinase; STAT, signal transducer and activator of transcription; TAK, TGF-β activated kinase; TBR, TGF-β receptor; TCF, T cell factor; TGF, transforming growth factor; TLR, Toll-like receptor.
Paper: Animal Models of Colitis-Associated Carcinogenesis. Manasa Kanneganti, et al. J Biomed Biotechnol. 2011;2011:342637. PMC3025384, Figure 2
Pathway figure: JAK/STAT3 signaling pathway transmits information from cytokine/chemical signals outside the cell, through the cell membrane, and into the gene promoters on the DNA in the cell nucleus, which causes DNA transcription and activity in the cell
